A compound

Properties:
* Formula: C21H16O8
* Exact mass: 396.0845
* Mol weight: 396.35

Reactions:
* Methyl nogalonate <=> this compound (R09328, EC 5.5.1.26)
* this compound + NADPH + H+ <=> Nogalavinone + NADP+ (R09329, EC 1.1.1.-)

Pathways:
* Biosynthesis of type II polyketide products (map01057)
* Metabolic pathways (map01100)
* Biosynthesis of secondary metabolites (map01110)

Modules:
* Nogalavinone/aklavinone biosynthesis, deoxynogalonate/deoxyaklanonate => nogalavinone/aklavinone (M00781)

This compound is Nogalaviketone.
KEGG compound C18630
Also called: Methyl 5,7-dihydroxy-2-methyl-4,6,11-trioxo-3,4,6,11-tetrahydrotetracene-1-carboxylate

Cross-references:
* PubChem: 124489304
